HPS5 (Homo sapiens): relations recorded in Comparative Toxicogenomics Database

HPS5 is affected by (-)-epigallocatechin 3-gallate [PMID 22079256]; 17beta-estradiol [PMID 15223131, 32145629]; FR900359 [PMID 37730182]; N(alpha)-methyl-L-tryptophan [PMID 31054353]; Zinc deficiency [PMID 18593933]; acrylamide [PMID 32763439]; aflatoxin B1 [PMID 27153756]; all-trans-retinoic acid [PMID 33167477]; benzo[a]pyrene [PMID 17879257, 27901495]; benzo[a]pyrene diol epoxide I [PMID 20018196, 26238291]; bisphenol A [PMID 20678512, 34947998]; caffeine [PMID 35688186]; copper(II) sulfate [PMID 19549813]; coumarin [PMID 35688186]; cyclosporin A [PMID 27989131]; ivermectin [PMID 32959892]; methyl methanesulfonate [PMID 23649840]; nickel sulfate [PMID 22714537]; paracetamol [PMID 21420995]; perfluorooctanoic acid [PMID 27153767]; potassium chromate [PMID 22079256]; quercetin [PMID 35688186]; sodium arsenite [PMID 22714537, 29361514]; valproic acid [PMID 25979313, 29154799].